MNXR196283: L-arginine,2-oxoglutarate:oxygen oxidoreductase (succinate-forming)

Reaction: (S)-1-pyrroline-5-carboxylate + CO2 + H(+) + succinate + guanidine + H2O = 2-oxoglutarate + O2 + L-arginine
Mass and charge balanced.
EC numbers: 1.14.11.34 (Transferred entry: 1.14.20.7); 1.14.20.7 (2-oxoglutarate/L-arginine monooxygenase/decarboxylase (succinate-forming))

The same reaction in each source database:
- ModelSEED rxn16627 (L-arginine,2-oxoglutarate:oxygen oxidoreductase (succinate-forming); 2-oxoglutarate/L-arginine monooxygenase/decarboxylase (succinate-forming); L-arginine,2-oxoglutarate:oxygen 5-oxidoreductase (1-pyrroline-5-carboxylate-forming); R09785): O2 + 2-Oxoglutarate + L-Arginine = H2O + CO2 + Succinate + H+ + 1-Pyrroline-5-carboxylate + Guanidine
